alpha 1-Antitrypsin
Rattus norvegicus, Comparative Toxicogenomics Database, MeSH D000515

Alpha 1-Antitrypsin results in decreased activity of protein:
- Elane (PMID 6566611)
